# SLITRK1
Type: protein
Organism: Homo sapiens
Identifier: Q96PX8
Protein name: SLIT and NTRK-like protein 1

Curated causal relations that act on it:
CSNK2A1 (Casein kinase II subunit alpha) up-regulates the activity of SLITRK1 by phosphorylation at Ser695 (DCGSHSLsD).
  Evidence (PMID 19640509; in vitro): In our studies, SICD was phosphorylated by PKA, PKC, and CK2, and association of SLITRK1 with 14-3-3 was regulated by phosphorylation at Ser695. Co-precipitation experiments demonstrated much greater recovery of 14-3-3 in SLITRK1 precipitates when wild-type or S695E was used, as compared with S695A, consistent with the results with purified peptides.

PKA (protein family: PRKACA, PRKACG, PRKACB) up-regulates the activity of SLITRK1 by phosphorylation at Ser695 (DCGSHSLsD).
  Evidence (PMID 19640509; in vitro): In our studies, SICD was phosphorylated by PKA, PKC, and CK2, and association of SLITRK1 with 14-3-3 was regulated by phosphorylation at Ser695. Co-precipitation experiments demonstrated much greater recovery of 14-3-3 in SLITRK1 precipitates when wild-type or S695E was used, as compared with S695A, consistent with the results with purified peptides.

PKC (protein family: PRKCG, PRKCB, PRKCA, PRKCH, PRKCI, PRKCE, PRKCQ, PRKCZ, PRKCD) up-regulates the activity of SLITRK1 by phosphorylation at Ser695 (DCGSHSLsD).
  Evidence (PMID 19640509; in vitro): In our studies, SICD was phosphorylated by PKA, PKC, and CK2, and association of SLITRK1 with 14-3-3 was regulated by phosphorylation at Ser695. Co-precipitation experiments demonstrated much greater recovery of 14-3-3 in SLITRK1 precipitates when wild-type or S695E was used, as compared with S695A, consistent with the results with purified peptides.